Pathway figure: Wnts organize presynaptic (CNS and NMJ) and postsynaptic (NMJ) specializations through multiple signaling pathways
Paper: Secreted Factors as Synaptic Organizers. Erin M. Johnson-Venkatesh, et al. Eur J Neurosci. ;32(2):181-190. PMC4127169, Figure 2
Candidate Homo sapiens genes, from OCR of the figure and alias matching: MUSK, RAC1, GSK3B, CTNNB1, WG

Caption: Wnts organize presynaptic (CNS and NMJ) and postsynaptic (NMJ) specializations through multiple signaling pathways. Released from the presynaptic terminal, Wnt11r, Wnt3, and Wingless can all induce postsynaptic differentiation at the NMJ. Wnt11r may also be released from nearby somite cells (not depicted here). Wnt11r signals through the unplugged/MuSK receptor to induce clustering of acetylcholine receptors. Wnt3 signals through an as yet unidentified receptor to activate Rac1, which induces clustering of acetylcholine receptors. Wingless (Wg) is carried across the synaptic cleft by Evi, in the postsynaptic membrane they bind to DFrizzled-2 and through association with dGRIP is transported to the nucleus. Wingless also organizes the presynaptic compartment through the beginning of the canonical pathway (Frizzled and LRP to Dishevelled to GSK3β). Released from the postsynaptic target cell, Wnt3a, Wnt7a, and Wnt7b are presynaptic organizers in the CNS that signal through the canonical Wnt signaling pathway (Frizzled and LRP to Dishevelled to GSK3β to β-catenin). Wnt5a and lin-44, on the other hand, inhibit presynaptic development through noncanonical signaling pathways that remain unknown.
